2,2',3,4',5,5',6-heptachlorobiphenyl
Larus argentatus, Comparative Toxicogenomics Database, MeSH C000598729

Interactions in context:
- 2,2',3,4',5,5',6-heptachlorobiphenyl analog inhibits the reaction [Thyroxine binds to ALB protein] (PMID 20039755)
- 2,2',3,4',5,5',6-heptachlorobiphenyl analog inhibits the reaction [Triiodothyronine binds to ALB protein] (PMID 20039755)
- 2,2',3,4',5,5',6-heptachlorobiphenyl analog inhibits the reaction [Thyroxine binds to TTR protein] (PMID 20039755)
- 2,2',3,4',5,5',6-heptachlorobiphenyl analog inhibits the reaction [Triiodothyronine binds to TTR protein] (PMID 20039755)
